Pathway figure: Demyelination as a result of an immune response in patients with COVID-19
Paper: Demyelination as a result of an immune response in patients with COVID-19. Zahra Shabani. Acta Neurol Belg. 2021 May 2 ;121(4):859-866. PMC8088756, F2
Possible Homo sapiens genes, matched automatically to the figure's text: CD14, MYD88, IRF3

Caption: Schematic representation of toll-like receptors (TLRs) activation and induction of cytokine storm. Two necessary proteins to activate these receptors are the cluster of differentiation 14 (CD14) and myeloid differential protein-2 (MD-2), triggering 2 internal signaling pathways, including the MyD88-dependent and the MyD88-independent pathways, which is known as TRIF-dependent signaling pathway. TLRs trigger the internal signaling pathways to activate some transcription factors responsible for the generation of pro-inflammatory cytokines, like nuclear factor-kβ (NF- kβ), as well as interferon regulatory factors (IRF) that mediate the type I interferon (IFNs)-dependent antiviral response
